Regulon: SAS3 regulon
Species: Saccharomyces cerevisiae S288c
Database: YEASTRACT+
Systematic name: YBL052C
Product: histone acetyltransferase
Targets: 1183 genes: 0 with DNA binding evidence, 1183 with expression evidence, 0 with both
Sign: positive means that the factor raises the gene's expression

Microarray analysis - WT vs TF Deletion (indirect evidence; Reimand 2010, PMID 20385592). Strain BY4741; S288C; R1158. Condition: Standard YPD conditions Dataset ewxtracted from The Longhorn Array Database (LAD). Transcription factor gene deletion. Genes negatively regulated (480):
TIM12, YBR096W, SND3, CMD1, YSY6, UMP1, PCH2, NTC20, RPS9B, ERV15, OM14, DUT1, MRPL37, CTP1, PHO89, HMLALPHA2, FYV5, GRX1, CWH36, LDB16, YCP4, PMP1, RIM1, RPS14A, YCR043C,
IMG1, YIH1, TAH1, ERS1, YCR097W-A, OST4, ARF1, RPL35A, RPL41A, YDL177C, ARF2, RPL41B, RPP1B, YDL129W, HNT1, RPS16B, RPP1A, RPL31A, YET3, COX9, UBC9, RPS29B, MRP10, SLX5, ATP16,
ATG31, PST2, EHD3, HEM13, RPS13, TVP23, SSS1, TVP15, MRX14, YDR133C, CCW22, YDR154C, YDR157W, SDH4, YDR209C, CPP2, HTB1, HTA1, YDR230W, PMP3, PHM6, DPP1, ATP5, CPR5, TIM11,
YPQ2, ATP17, LSM6, RPB7, STE14, ERD1, YDR417C, RPL12B, YDR442W, RPS17B, RPS18A, GUK1, MFA1, RPL27B, RSM28, RPL37B, SMT3, GRX2, SNA2, SOM1, RPL12A, UTR4, HYP2, VMA3, SNU13,
PMP2, PAC2, NTF2, SBH2, ERG28, ISD11, RPL34A, HMF1, VTC1, PTP3, YER079W, GET2, RPL23B, RPS26B, BUR6, COS4, YPT1, RPL22B, SMX2, RPL2A, RPL29, YFR035C, CDC26, ANK1, YGL214W,
EMP24, YGL199C, YIP4, RPS26A, YGL188C, CUP2, YGL140C, RPL1B, SOH1, RPL28, YGL102C, MMS2, MPC1, RPL24A, RPL30, VMA7, RPS25A, POP6, RPL26B, ACB1, SCM4, ERG25, PRP38, RPL11B, TIM13,
YGR182C, QCR9, YCH1, TRX2, RPS0A, ERV29, COS6, RPL14B, QCR10, TIM10, STP2, RPL27A, CPR2, NOP10, SPL2, YHR140W, RPL42B, RPC10, SVP26, NIT1, AIM20, COA1, RPL40A, RPL16A, CSM2,
POR2, AIM19, RPS24B, RPL34B, MMF1, DFG10, APQ12, SNL1, TIR3, EST3, SEC11, NRE1, IRC24, HYR1, YIR043C, RPS14B, RPS22A, GON7, RPL17B, QCR8, YJL152W, SNA3, TIM17, RPS21B, ALB1,
RPE1, YJL119C, PHO86, PHS1, YJL015C, YJL007C, SYS1, MET3, YJR018W, LSM8, MDE1, VPS55, ANB1, CYC1, APS2, RPA12, TMH11, RPL43B, SOD1, TIM8, YJR157W, EMC3, EAP1, SDS22, ACP1,
RPL17A, RPS27A, YKL153W, NNR2, MRP8, SDH3, CWP2, HOT13, YKL066W, YET1, BLI1, TOA2, TMA19, MDM35, ARC19, SFT1, RPL14A, MRP17, MET14, YKR047W, FMP46, RPS21A, PAM17, RPL40B, RIX7,
EMC6, COX17, TRX1, EMA19, RPL22A, BUD28, SPC3, LCL2, CCW12, YLR140W, SMD3, RNH203, ASP3-1, ASP3-2, ASP3-3, ASP3-4, RPS31, TFS1, YLR179C, RPL37A, YKE2, COQ9, QRI5, ATG38, COA4,
CDC42, YLR230W, SSP120, TMA7, RPS28B, RPS30A, RPL38, RPS25B, RPL26A, ORM2, NIT3, ATG33, GRX8, YLR365W, RPS22B, ARC18, RPS29A, COX8, RPL31B, DIF1, CUE4, YML084W, ATP18, CPR3, RPL6A,
SML1, TSA1, RPS17A, MRPL39, AIM34, ADI1, UBC7, RCH1, IMP2, YET2, AAC1, TVP18, SDD2, MED11, PKR1, LDO16, IMP1, RPL36A, ICY1, ERG2, FSH2, MRE11, MRPL44, RPS10B, RPL20A,
COA6, MLO1, COX7, CUE1, URA10, MRPL33, GOT1, YMR294W-A, LIP1, ZIM17, RPS19B, RPL18B, ATX1, SUI1, YNL208W, NNR1, RPS3, RPL42A, YGP1, IGO1, YNL150W, PGA2, LSM7, EAF7, FPR1,
YNL134C, CYB5, RHO2, YNL089C, TPM1, TOM7, RPL16B, OCA2, POR1, COX5A, YNL046W, YIP3, YNL043C, HHF2, MRPS12, RSM19, TRM112, HRT1, VPS68, RPL25, RPS19A, RPL18A, SKM1, YOL085C, ATP19,
RPS15, MIM1, HTZ1, RPB11, TIR4, YOR012W, YOR024W, YOR029W, TOM6, RPS30B, HIS3, YOR203W, ODC2, RPB8, WTM1, RPL33B, DFR1, RBL2, YOR268C, CAF20, YOR277C, RDL1, RDL2, YOR289W, RPS10A,
TIM18, DGK1, RPL20B, SNC2, YOR331C, VMA4, RAD17, RPS12, ATP15, YAH1, YPL251W, ATG41, RPL36B, RBD2, VMA11, RPL1A, SAR1, NIP7, RPL7B, RTC6, DAP1, ATG5, POC4, RPL33A, YPL142C,
SPC29, MGR2, SEC62, RPS9A, RPL21B, GRX5, SGF11, ELC1, MRX11, EGD1, DSS4, YOP1, ERV2, RPL43A, YPR044C, YPR050C, MAK3, NHP6A, YPR053C, FCY1, YPR063C, ISA2, AOS1, AIM2, BOL3,
YAL045C, GCV3, SNC1, FUN14, ERP1, MRX3, RPL32, SCS22, RPL23A, PRX1, ERD2, LSM2, HTA2, HTB2, HHF1, GRX7, CPP1, PDX3, ZTA1, REG2, RFS1, NRG2, ALG14, ECM8, RPL19A,
YJL064W, LOG1, ECM19, YEL076C, YER087C-A

Microarray analysis - WT vs TF Deletion (indirect evidence; Reimand 2010, PMID 20385592). Strain BY4741; S288C; R1158. Condition: Standard YPD conditions Dataset ewxtracted from The Longhorn Array Database (LAD). Transcription factor gene deletion. Genes positively regulated (703):
PBY1, GRS1, MAK5, BEM1, AAG1, HIS7, EFM2, EMC1, SGF29, YCR018C-A, YCR049C, ARE1, PWP2, PAT1, TUP1, ABP1, CDC39, AAD3, LRG1, VMA1, DLD2, GID12, DLD1, CDC9, NOP14,
COP1, BPL1, PMT1, BDF2, SYO1, NAT1, BSC1, SNQ2, YDR034C-A, GIS1, TRM1, SAN1, SSY1, SND1, MSC2, UME6, GCD6, UPC2, HEM1, LYS4, SEC26, EXG2, AKR1, HEL2, YDR274C,
SRP101, DPL1, CFT1, RSC3, SWA2, UTP4, YSP2, IRC3, YDR340W, YDR341C, SVF1, PAL1, SBE2, MOR1, EFT2, PPZ2, YDR444W, YDR509W, YDR544C, SIT1, RAD23, GCD11, SMB1, TPA1, RNR1,
ALD5, KAP123, TMN3, SLX8, RSP5, YER138W-A, OXA1, PAB1, YRF1-2, YFL068W, YFL067W, YFL066C, YFL064C, AAD6, LAM5, RPO41, CAK1, BST1, CDC4, YFL006W, VTC2, GCN20, UBP6, CDC14, PTR3,
MET10, SMC2, RSC8, YFR056C, IRC7, GUS1, CSE1, ADE57, SAE2, YGL159W, CEG1, PRP43, TAF6, MRH4, PYC1, SDS23, STT3, PUF4, LEU1, PMA1, MSB2, BUD9, YGR054W, UTP22, VAS1,
CAF130, SKN1, ENP2, CHO2, TIF4631, PSD2, MSM1, ATF2, HIP1, YPP1, PMT6, ADE3, ZPR1, CRM1, PFK1, YGR259C, TNA1, APL6, MES1, YRF1-3, YHL050C, YHL049C, STE20, ARG4, YHR020W,
MAS2, RPN1, NCP1, SSZ1, NMD2, YHR078W, SBE22, GGA2, YHR112C, TOM71, YCK1, YHR145C, PRP8, RIX1, MNL1, SCH9, FLO5, YHR217C, YHR218W, YHR219W, SMU2, SLN1, AXL2, ASG1, YIL108W,
THS1, RPN2, YIL060W, SYG1, SSM4, BAR1, MNT3, EPS1, MPH1, MGA2, YJL225C, ACO2, SET2, VPS35, CCT7, GSH1, NOP9, AVT1, MRX12, ILV3, MLO127, URB2, SSC1, TAH11, TOR1,
NMD5, PMT4, DAN4, AAD10, SAC1, UBA1, LOS1, FAT3, ASH1, FAS1, TGL1, ABF1, AAT1, LHS1, STB6, NUP120, PTM1, TUL1, TTI1, YKL030W, MAE1, ALY1, NUP133, VBA5, GEX2,
FPS1, GPI13, FRA1, SSA2, DPS1, DRS1, YEH2, IZH3, ADE16, FRE8, MNL2, FRS1, PET309, MEF1, RGR1, EMP70, RAX2, GAA1, ALT1, KIN2, CHA4, REA1, AVL9, MSL5, DIP2,
NHA1, DPH6, ACF2, PEP3, YLR152C, YLR162W, SEC10, SWI6, SKG3, MDL1, ATG26, NOP56, HRD3, FRE1, YLR236C, THI7, VPS34, CSC1, YEF3, HSP60, LCB5, YCS4, MCM5, YSH1, YLR278C,
ACO1, STT4, EST2, BUD6, MMS22, YLR334C, VRP1, YLR338W, FKS1, GAS2, YLR345W, KAP95, BUD8, VPS38, DCR2, MDM30, ROM2, VID22, IKI3, REH1, STE23, VPS33, AFG2, DUS3, SFP1,
UTP21, VIP1, INA1, SPP382, MAG2, YLR428C, CRN1, CNA1, ECM30, SEC39, LEU3, SST2, FMP27, PDP3, YLR462W, YLR463C, YLR464W, YLR465C, YRF1-4, YRF1-5, YML133C, ERO1, NAB6, TAF8, ZDS2,
PML39, ARG81, UTP14, TDA9, WAR1, HMG1, TCB3, DAK1, POB3, NTE1, PRP39, CAT2, AMD1, SRC1, USA1, NSE5, PPZ1, UBX2, SPT5, GIS4, VRL1, CDC5, PLB2, HXT2, CLU1,
ARP9, MSN2, STV1, FET3, RIM9, AEP1, MOT3, NAM7, YMR085W, UTP15, MUB1, ILV2, MYO5, FOL3, ASI1, STO1, ECM16, POM152, RRB1, PSO2, RIM13, YMR155W, YMR158C-A, CVM1, CEP3,
ALD3, ALD2, EAR1, RTP1, HSC82, GYL1, YMR196W, PFK2, DML1, EFR3, SKY1, GUA1, TRS130, ERG8, UBP8, RRP5, PEP5, BCH1, FAA4, RKR1, FCP1, ATR2, NGL2, DSS1, HSH155,
ABZ2, HAS1, ATM1, YME2, PSE1, NIP1, FET4, YRF1-6, YNL338W, PEX6, EGT2, FIG4, VNX1, EMW1, CLA4, MON2, MID1, SEC21, CAF120, LYP1, PIK1, POL2, DSL1, FOL1, TEX1,
MPA43, CRS1, SLA2, KEX2, BNI4, POP1, RAP1, WHI3, SRP1, IPI3, PBR1, TDA7, SKO1, THO2, KRE33, FAR11, NMA111, DCP2, AVT4, APP1, NST1, TOP2, TCB2, MKT1, PMS1,
LAT1, AQR1, YDJ1, NOP2, COG5, SFB2, FAP1, PUB1, HEF3, LRO1, PRP2, PHO91, ACC1, SEC12, ABZ1, DBP6, AGA1, BRE5, FRE4, PUL4, YNR065C, AAD15, BDS1, FRE7, SPT20,
CTR9, ARG8, ALR1, MCH4, WSC3, NDJ1, ITR2, SDD3, MSH2, HAL9, DUF1, MDM20, YOL075C, THP1, HST1, RIB2, CRT10, YOL057W, THI20, GAL11, YOL046C, YOL037C, YOL036W, MDM38, LAG2,
DIS3, SIN3, RRP6, AUS1, RTS1, STI1, EXO1, HIR2, WHI2, RAT1, GYP1, NRT1, UFE1, DIA2, TGL5, YVC1, PTC5, ULS1, THI72, DED1, NOC2, RET1, RFC1, DSC3, HER1,
PUS7, APC5, SEC63, OSW1, TRE2, GCD1, VPH1, ISW2, NOP58, PMT3, LDB19, FRT1, MYO2, SCD5, MIP1, ALA1, TEA1, REV1, MNE1, MSC6, GDS1, VTS1, PRT1, MRS6, NDD1,
NUD1, ATF1, AMF1, RDR1, FRE3, FRE5, YRF1-7, KEL3, THI21, CLN2, GAL4, HSP82, FAS2, NEW1, MMT2, BMS1, SRP72, RKM1, HRR25, DDC1, MIY2, NAB3, TRE1, SPT14, NIP100,
CDC60, FRK1, MKK2, GIP3, YPL136W, NAN1, KAP120, TFB2, HOS3, BEM3, SSE1, SYH1, MSD1, NOG1, BRO1, SEN54, GCR1, YTA6, TIM50, VPS16, YPL044C, PMA2, SVL3, TRM44, MET12,
RAD1, ULP1, SWI1, RRP12, TFC8, NCR1, PDH1, YPR002C-A, MCM4, SDD4, YME1, NTO1, SRO7, PUF2, TAH18, SMK1, SEC8, TKL1, KRE6, FUN19, PMT2, CCR4, MDM10, YAR053W, YAR061W,
YBL113C, YBL112C, YBL111C, YBL109W, YBL107W-A, BNA4, YBL077W, ILS1, YBL053W, SAS3, PIN4, NCL1, SCT1, UTP20, TAT1, YBR075W, RPG1, MTR4, GYP6, NSP1, SDC25, YAR009C, YDR034C-C, YDR098C-A, YDR170W-A,
YDR210C-C, YDR210W-A, YDR365W-B, YDR365W-A, YER138C, YER137C-A, YER159C-A, YGR038C-A, YAR010C, YGR027W-A, YGR161C-C, YHL009W-A, YIL080W, YJR027W, YJR028W, YJR026W, YLR035C-A, YLR157C-A, YLR227W-A, YLR256W-A, YLR410W-A, YML040W, YMR045C, YNL284C-A, YNL054W-A,
YOL103W-B, YOL103W-A, YOR142W-B, YOR192C-A, YOR343W-B, YOR343W-A, YPL257W-A, YPL257W-B, YPL060C-A, YBL005W-A, YBR012W-A, YBL101W-A, YBR012W-B, YCL020W, YDR261W-A, YFL002W-B, YGR161W-A, YGR161W-B, YHR214C-B, YHR214C-C, YJR029W, YLR410W-B, YML045W-A, YMR046C, YMR050C,
YMR051C, YOR192C-B, YPR158W-B
